# HMGN2
Organism: Homo sapiens
Identifier: P05204
Protein name: Non-histone chromosomal protein HMG-17

Regulation collected from pathway and interaction resources:
EP300 (Histone acetyltransferase p300) acts on HMGN2 [BioGRID, HINT, HPRD, HPRD-phos; PMID 10753971, 10207070, 19608861]
PRKCA (Protein kinase C alpha type) inhibits HMGN2 [HPRD, PhosphoPoint, PhosphoSite, SIGNOR, iPTMnet, phosphoELM; PMID 11438671, 10739259]
KAT2B (Histone acetyltransferase KAT2B) acts on HMGN2 [HPRD, HPRD-phos; PMID 10207070]
PRKACA (cAMP-dependent protein kinase catalytic subunit alpha) acts on HMGN2 [HPRD, PhosphoPoint, PhosphoSite, iPTMnet, phosphoELM; PMID 11438671]
RPS6KA3 (Ribosomal protein S6 kinase alpha-3) inhibits HMGN2 [HPRD, PhosphoPoint, PhosphoSite, SIGNOR, iPTMnet, phosphoELM; PMID 11438671]
Signalling regulators without a cited paper, each acts on HMGN2: AURKB [HPRD, PhosphoSite, iPTMnet, phosphoELM]
E2F1 (Transcription factor E2F1) induces transcription of HMGN2 [ExTRI, NTNU.Curated, PAZAR, DoRothEA confidence D; PMID 24453336, 21310950]
MYC (Myc proto-oncogene protein) induces transcription of HMGN2 [DoRothEA-A, HTRI, HTRIdb, RegNetwork, TFactS, TRED, DoRothEA confidence A; PMID 11085504, 12695333]
E2F4 (Transcription factor E2F4) induces transcription of HMGN2 [DoRothEA-A, ENCODE-proximal, PAZAR, RegNetwork, TRED, DoRothEA confidence A; PMID 21247883]
hsa-miR-23a-3p targets the mRNA of HMGN2 [miRTarBase; PMID 23437179]
Acetylation at Lys3 by EP300 [HPRD; PMID 10207070, 10753971]; KAT2B [HPRD; PMID 10207070]
Phosphorylation at Ser25 by PRKCA [HPRD, KEA, PhosphoSite, SIGNOR; PMID 11438671, 10739259]; RPS6KA3 [HPRD, KEA, PhosphoSite, SIGNOR; PMID 11438671]; PRKACA [HPRD, KEA, PhosphoSite; PMID 11438671]; AURKB [HPRD, PhosphoSite]
Phosphorylation at Ser29 by PRKCA [HPRD, KEA, PhosphoSite, SIGNOR, phosphoELM; PMID 11438671, 10739259]; RPS6KA3 [HPRD, KEA, PhosphoSite, SIGNOR, phosphoELM; PMID 11438671]; PRKACA [HPRD, KEA, PhosphoSite, phosphoELM; PMID 11438671]; AURKB [HPRD, PhosphoSite, phosphoELM]
Acetylation at Lys31 by EP300 [HPRD; PMID 10753971, 19608861]
Acetylation at Lys82 by EP300 [HPRD; PMID 10753971, 19608861]
Binding partners, no direction known: HMGN1 [HPRD, SPIKE; PMID 7563062, 16189514]

Intercellular roles and location: ecm, intracellular
NetPath pathways: Prolactin; Thyroid-stimulating hormone (TSH)